Regulated operon: ywbI-thiME
Species: Bacillus subtilis 168
Database: DBTBS 4.1

Genes
Genes Synonyms Direction Genome position Function COG ID
ywbI ipa-24d - 3932198..3933103 COG0583K
thiM ywbJ - 3931372..3932190 COG2145H
thiE ywbK - 3930707..3931375 COG0352H

Operon evidence: Northern blotting (2.4 kb transcript)
Reference: Zhang Y, et al. (1997)

Promoters

Binding factor Regulation Location Absolute position Binding seq.(cis-element) Experimental evidence
SigA Promoter -40:+9 3933142..3933190 TACTTATTGTACATAAGGTCTCTCTATAGGTAAAATATATATTAAGAAT Zhang Y, et al. (1997): PE NB

Terminator

Terminator sequence Absolute position Position from stop codon Free energy [kcal/mol] Downstream of
AAAGGGCTGTTCTGTAAAAGGACAGCTTTTTTGCTGTCCAT
     >>>>>>>>     <<<<<<<<
3930665..3930685
22..42
-12.8
thiE
